# Lauric acid (NF)
KEGG drug D10714

[Properties]
* Formula: C12H24O2
* Exact mass: 200.1776
* Mol weight: 200.32

[Efficacy]
* Pharmaceutic aid (surfactant)

[Comment]
* Same as: C02679

[Cross-references]
* CAS: 143-07-7
* PubChem: 254741675
* PDB-CCD: DAO[PDBj]
